L-glycero-L-galacto-octuluronate-1-phosphate (cpd44524) in ModelSEED biochemistry

formula C8H12O12P, charge -3, mass 331.149; SMILES O=C(COP(=O)([O-])[O-])[C@@H](O)[C@H](O)[C@H](O)[C@@H](O)[C@@H](O)C(=O)[O-]; InChIKey JTUHBCYMDBCALD-VOQCIKJUSA-K

MetaCyc CPD-23690

Formed in:
- ATP + L-glycero-L-galacto-octuluronate <=> ADP + H+ + L-glycero-L-galacto-octuluronate-1-phosphate (rxn59320)
Consumed in:
- L-glycero-L-galacto-octuluronate-1-phosphate <=> Glycerone-phosphate + aldehydo-L-arabinuronate (rxn57493)